NELF negative elongation factor complex
Organism: Homo sapiens
Complex Portal accession: CPX-6267
Assembly: Heterotetramer

Negatively regulates the elongation of transcription by RNA polymerase II. Required for promoter-proximal pausing when elongating Pol II pauses near the promoter, about 20-60 base pairs downstream of the transcription start site, a key event in post-initiation regulation of transcription. SUPT5H (O00267) docks the DSIF complex (CPX-891) to Pol II near the RNA exit channel where it facilitates capping of the nascent RNA. NELF then recognizes the Pol II-SUPT5H interface and associates with the elongation complex as it transcribes through the promoter-proximal region. Binding of newly synthesized RNA by NELF may stabilize its interactions with elongating Pol II at specific loci. Phosphorylation of SUPT5H by P-TEFb (CPX-222/CPX-321/CPX-322) appears to trigger dissociation of NELF from Pol II, enabling Pol II reactivation and resumption of elongation.

Properties: NELFA and NELFCD form a highly conserved core sub-complex with a novel fold. One side of this NELF-AC sub-complex exhibits a conserved binding face for single-stranded nucleic acids. The opposite face of the NELF-AC sub-complex binds NELFB. NELFB is predicted to form a HEAT repeat fold and both binds RNA, and also anchors the subunit NELFE, which also binds RNA

Gene Ontology: NELF complex (GO:0032021); negative regulation of transcription elongation from RNA polymerase II promoter (GO:0034244); RNA binding (GO:0003723); nucleus (GO:0005634)

Components:
NELFE (Negative elongation factor E, UniProt P18615), 1 copy
NELFCD (Negative elongation factor C/D, UniProt Q8IXH7), 1 copy
NELFB (Negative elongation factor B, UniProt Q8WX92), 1 copy
NELFA (Negative elongation factor A, UniProt Q9H3P2), 1 copy

Reactome: R-HSA-112432
PDB structures: 8JJ6, 5L3X
Evidence: physical interaction evidence used in manual assertion (ECO:0000353); intact:EBI-6109790
References: PMID 37591184, PMID 31123063, PMID 27282391, PMID 12612062